SNF related kinase
KEGG ortholog K08802
Symbol: SNRK
EC: 2.7.11.1

Functional classification
- KEGG Orthology (KO) > Brite Hierarchies > Protein families: metabolism > Protein kinases
- Enzymes > 2. Transferases > 2.7  Transferring phosphorus-containing groups > 2.7.11  Protein-serine/threonine kinases > 2.7.11.1  non-specific serine/threonine protein kinase
- Protein kinases > Serine/threonine kinases: CAMK group > CAMKL family

Genes in model organisms
- Homo sapiens (human): SNRK
- Mus musculus (house mouse): Snrk
- Drosophila melanogaster (fruit fly): Snrk
- Caenorhabditis elegans (nematode): ZK524.4
- Rattus norvegicus (rat): Snrk
- Danio rerio (zebrafish): snrkb, snrka

References
- Kertesz N et al. Cloning and characterization of human and mouse SNRK sucrose non-fermenting protein (SNF-1)-related kinases. Gene 294:13-24 (2002) doi:10.1016/s0378-1119(02)00829-6
